TNIP3 (Homo sapiens): relations recorded in Comparative Toxicogenomics Database

TNIP3 is affected by N(alpha)-methyl-L-tryptophan [PMID 31054353]; O-methyleugenol [PMID 32234424]; S-(1,2-dichlorovinyl)-L-cysteine [PMID 35811015]; benzo[a]pyrene [PMID 20064835]; ethylparaben [PMID 37690743]; lipopolysaccharide [PMID 25613284, 25890327, 26582142, 35811015]; malathion [PMID 37047231]; paracetamol [PMID 29067470]; protein kinase inhibitor [PMID 28003376]; silicon dioxide [PMID 23806026]; sodium arsenite [PMID 34032870]; temozolomide [PMID 31758290]; zoledronic acid [PMID 24714768].